Pathway figure: Signaling pathways activated by ET-1 in cancer
Paper: β-arrestin1 at the cross-road of endothelin-1 signaling in cancer. Laura Rosanò, et al. J Exp Clin Cancer Res. 2016;35:121. PMC4966762, Fig. 1
Automatic matches of the figure's words to Homo sapiens gene names (unchecked): EGFR, SRC, RHOC, RHOA, ILK, CAT, MT-CO1, MT-CO2, GSK3B, CTNNB1

Caption: Signaling pathways activated by ET-1 in cancer. The endothelin- 1 receptor (ET-1R) is a G-protein coupled receptor, that upon agonist binding, results in the activation of G-protein-dependent primary effectors including phospholipase Cβ (PLCβ), which cleaves phosphatidylinositol- 4,5-bisphosphate (PtdIns(4,5)P2) into diacylglycerol (DAG) and inositol triphosphate (IP3), leading to calcium mobilization and protein kinase C (PKC) activation, and downstream activation of MAPK family members, including ERK1/2. At the same time, ET-1R activation stimulates Ras/Raf/MEK activation, converging on ERK1/2 signaling. Moreover, ET-1R receptor stimulation activates phospholipase A (PLA) and downstream arachidonic acid (AA) and cyclooxygenase-1 (COX-1) and COX-2, leading to prostaglandin E2 (PGE2) release, as well as phosphatidylinositol-3-kinase (PI3K), leading to the activation of AKT, integrin-linked kinase (ILK) and glycogen synthase kinase (GSK)-3β, which stabilizes β-catenin. Notably, ET-1R can also signal via β-arrestin1 (β-arr1) to activate ERK1/2 and PI3K/AKT/β-catenin signaling. β-arr1 also controls the crosstalk between ET-1R and epidermal growth factor receptor (EGFR) through the recruitment and activation of c-Src, resulting in downstream pathway activation. Through β-arr1, ET-1 activates also nuclear factor-kB (NF-kB) signaling via inhibition of NF-kB inhibitor (IkB), resulting in the dissociation and subsequent nuclear localization of active NF-kB. On the other hand, β-arr1 mediates ET-1-induced hypoxia-inducible factor 1α (HIF-1α) activity promoting vascular endothelial growth factor (VEGF) release. Moreover, ET-1R activates PDZ-RhoGEF leading to Rho-A and -C GTPase activation, initiating Rho-dependent signaling events through RHO-associated coiled-coil containing protein kinase 1 (ROCK1), LIMK activation, causing cofilin inhibition and cytoskeletal remodelling. The cooperation of these intracellular signaling pathways promote cell growth, chemoresistance, angiogenesis, cytoskeleton remodelling, invadopodia formation, and metastasis
